Relations of Homo sapiens CES1 in PathBank, through Pathway Commons
The pairs below are inferred automatically from reactions and complexes. Any citations are for those, not for the pair itself.

CES1 catalyses a step that follows the step catalysed by AQP1; AQP2; AQP3; CYP21A2; CYP2U1; CYP4A11; CYP4F8.